OSBP, oxysterol binding protein (Homo sapiens)

Lipid-related gene in the LIPID MAPS Proteome Database (LMP001808). Gene ID 5007. UniProt P22059.

Synonyms: OSBP1
Alternate names: oxysterol-binding protein 1
Map Location: 11q12-q13
Summary: Oxysterol binding protein is an intracellular protein that is believed to transport sterols from lysosomes to the nucleus where the sterol down-regulates the genes for the LDL receptor, HMG-CoA reductase, and HMG synthetase [provided by RefSeq, Jul 2008]
Function: Binds cholesterol and a range of oxysterols. Cholesterol binding promotes the formation of a complex with PP2A and a tyrosine phosphatase which dephosphorylate ERK1/2, whereas 25- hydroxycholesterol causes its disassembly. Regulates cholesterol efflux by decreasing ABCA1 stability.
Similarity: Belongs to the OSBP family.
Similarity: Contains 1 PH domain. {ECO
Subcellular Location: Cytoplasm. Golgi apparatus membrane; Peripheral membrane protein. Note=When bound to oxysterols, translocates to the periphery of Golgi membranes.
Subunit: Homodimer or homotrimer. Interacts with VAPA.
Tissue Specificity: Widely expressed.
Reactome pathways: Metabolism; Metabolism of lipids and lipoproteins; Sphingolipid de novo biosynthesis; Sphingolipid metabolism
GO function: oxysterol binding (TAS)
GO process: lipid transport (IEA)
GO component: cell junction (IDA); cytoplasm (IDA); Golgi apparatus (IDA); membrane (IEA); nucleolus (IDA); nucleus (IDA)
Domains: Oxysterol-binding protein; Oxysterol-binding protein, conserved site; Pleckstrin homology domain; Pleckstrin homology-like domain